MNXR130686: tyrosinase

Reaction: 2 Dopa methyl ester (MNXM167659) + O2 (MNXM735438) = 2 Dopaquinone methyl ester (MNXM167662) + 2 H2O (WATER)
Not balanced or not checked.
Compounds:
- Dopa methyl ester (MNXM167659; sabiorkM:26807), C10H13NO4, charge 0, SMILES COC(=O)C(N)CC1=CC(O)=C(O)C=C1
- O2 (MNXM735438; chebi:15379), O2, charge 0, SMILES O=O
- Dopaquinone methyl ester (MNXM167662; sabiorkM:26806)
- H2O (WATER; mnx:WATER), H2O, charge 0, SMILES [H]O[H]
EC numbers: 1.14.18.1 (tyrosinase)

The same reaction in each source database:
- SABIO-RK 11658: O2 + 2 Dopa methyl ester = 2 H2O + 2 Dopaquinone methyl ester
